L-arabinose degradation via L-ribulose in Escherichia coli O157:H7

Class: Carbohydrate degradation

Sub-pathway: D-xylulose 5-phosphate from L-arabinose (bacterial route)
Step 1 of 3: L-arabinose isomerase, gene araA (Z0070), UniProt P58538, EC 5.3.1.4
  beta-L-arabinopyranose = L-ribulose [RHEA:14821]
  Cofactors: Mn(2+)
  Function: Catalyzes the conversion of L-arabinose to L-ribulose.
  Evidence for the pathway: by sequence model
Step 2 of 3: Ribulokinase, gene araB (Z0072), UniProt P58541, EC 2.7.1.16
  D-ribulose + ATP = D-ribulose 5-phosphate + ADP + H(+) [RHEA:17601]
  L-ribulose + ATP = L-ribulose 5-phosphate + ADP + H(+) [RHEA:22072]
  Evidence for the pathway: by sequence model
